sle-1 (WB:WBGene00004828)
Organism: Caenorhabditis elegans
Type: Gene Ontology causal activity model

Annotated activities:
- WBGene00004828 acts causally upstream of or within embryo development ending in birth or egg hatching [PMID 9649522]
- WBGene00004828 acts causally upstream of or within mitotic cell cycle [PMID 9649522]